Organism: Homo sapiens
Source: PhosphoSitePlus regulatory sites

Modified sites with a known effect (4):
- S69 phosphorylation: LSSIEQKsNEEGSEE | domain 14-3-3 | function: molecular association, regulation | process: carcinogenesis, induced; cell growth, induced; transcription, induced; signaling pathway regulation | protein binding: SMAD3 (induced); p53 (disrupted) | other binding: DNA (induced) | note: Regulates stemness and radioresistance in breast cancer cells; TGFb/Smad3 and p53/21 signaling pathways | PMID 23741479
- S74 phosphorylation: QKSNEEGsEEKGPEV | domain 14-3-3 | function: molecular association, regulation; phosphorylation | process: carcinogenesis, induced; cell growth, induced; transcription, induced; signaling pathway regulation | protein binding: SMAD3 (induced); p53 (disrupted) | other binding: DNA (induced) | note: Regulates stemness and radioresistance in breast cancer cells; increase phosphorylation of P53 at S15 by mutation of site S74 (S74A) and regulates transcription of P21; TGFb/Smad3 and p53/21 signaling pathways | PMID 23741479
- Y130 phosphorylation: MKGDYYRyLAEVATG | domain 14-3-3 | function: molecular association, regulation | protein binding: SKP1A (induced) | PMID 30728155
- S186 phosphorylation: FHYEIANsPEEAISL | domain 14-3-3 | function: molecular association, regulation; phosphorylation | process: apoptosis, induced | protein binding: CBY1 (disrupted); JNK1 (induced); BAX (disrupted) | PMID 15071501; 16009721; 26147002

Protein: SFN (stratifin)
Protein type: Adaptor/scaffold
UniProt: P31947
